Organism: Mus musculus
Source: TRRUST v2
Content: regulatory links found by sentence-based text mining and checked by hand

Repressed targets (1):
- Nfkb1 (nuclear factor of kappa light polypeptide gene enhancer in B cells 1, p105): PMID 12061770

Transcription factor: Zfp384 (zinc finger protein 384)
